Reaction: (4R,5R)-1,2-dithiane-4,5-diol + phylloquinone + H2O = 2,3-epoxyphylloquinone + L-1,4-dithiothreitol
Mass and charge balanced.
Compounds:
- (4R,5R)-1,2-dithiane-4,5-diol (MNXM1105777; chebi:42147), C4H8O2S2, charge 0, SMILES O[C@H]1CSSC[C@@H]1O
- phylloquinone (MNXM1364296; chebi:18067), C31H46O2, charge 0, SMILES CC1=C(C/C=C(\C)CCC[C@H](C)CCC[C@H](C)CCCC(C)C)C(=O)C2=C(C=CC=C2)C1=O
- H2O (WATER; mnx:WATER), H2O, charge 0, SMILES [H]O[H]
- 2,3-epoxyphylloquinone (MNXM1370934; chebi:15759), C31H46O3, charge 0, SMILES C/C(=C\CC12OC1(C)C(=O)C1=C(C=CC=C1)C2=O)CCC[C@H](C)CCC[C@H](C)CCCC(C)C
- L-1,4-dithiothreitol (MNXM735884; chebi:42106), C4H10O2S2, charge 0, SMILES O[C@@H](CS)[C@@H](O)CS

The same reaction in each source database:
- KEGG: Phylloquinone + Oxidized dithiothreitol + H2O <=> Vitamin K1 epoxide + Dithiothreitol
- ModelSEED: H2O + Oxidized dithiothreitol + Vitamin K1 = Dithiothreitol + Vitamin K1 oxide

Names: phylloquinone:oxidized-dithiothreitol oxidoreductase; 2-methyl-3-phytyl-1,4-naphthoquinone:oxidized-dithiothreitol oxidoreductase; 2-Methyl-3-phytyl-1,4-naphthoquinone:oxidized-dithiothreitol; Phylloquinone epoxide reductase; R03511; Vitamin K1 epoxide reductase; vitamin-K-epoxide reductase (warfarin-sensitive)
EC numbers: 1.1.4.1 (Transferred entry: 1.17.4.4); 1.17.4.4 (vitamin-K-epoxide reductase (warfarin-sensitive))
Source identifiers: KEGG R03511, ModelSEED rxn02509
MetaNetX MNXR108218
